Occurrence, tophi (urate) deposition leads to Occurrence, renal proximal tubular necrosis
Key event relationship 1133, AOP-Wiki
Upstream event: Occurrence, tophi (urate) deposition
Downstream event: Occurrence, renal proximal tubular necrosis

Part of:
- Organic anion transporter (OAT1) inhibition leading to renal failure and mortality (AOP 138)
- Cyclooxygenase 1 (COX1) inhibition leading to renal failure and mortality (AOP 177)